Transcription factor: GFI1B (growth factor independent 1B transcriptional repressor)
Organism: Homo sapiens
Source: CollecTRI
Content: signed transcription factor to target gene interactions collected from curated and text-mined resources

Repressed targets (3):
- CDKN1A (cyclin dependent kinase inhibitor 1A): ExTRI, NTNU curated; PMID 9566867
- GATA3 (GATA binding protein 3): ExTRI, GEREDB, NTNU curated; PMID 17272506
- MEIS1 (Meis homeobox 1): ExTRI, NTNU curated; PMID 23308270

Targets with no sign in the literature, counted as activated by default (10):
- BCL2L1 (BCL2 like 1): ExTRI; PMID 17420275
- CD34 (CD34 molecule): ExTRI; PMID 19522008
- DTX1 (deltex E3 ubiquitin ligase 1): ExTRI; PMID 19564409
- ELF4 (E74 like ETS transcription factor 4): ExTRI; PMID 22158964
- GFI1 (growth factor independent 1 transcriptional repressor): ExTRI; PMID 15131254, 15718298, 16177182
- GFI1B (growth factor independent 1B transcriptional repressor): ExTRI, HTRI, NTNU curated; PMID 15718298, 16177182, 19522008, 19773260, 23308270
- MEF2C (myocyte enhancer factor 2C): Pavlidis2021, SIGNOR, TRRUST; PMID 21261500
- MYC (MYC proto-oncogene, bHLH transcription factor): HTRI; PMID 19522008
- RUNX1T1 (RUNX1 partner transcriptional co-repressor 1): ExTRI; PMID 12874834
- TGFBR3 (transforming growth factor beta receptor 3): ExTRI, NTNU curated; PMID 20124515
